Stearates
Homo sapiens, Comparative Toxicogenomics Database, MeSH D013228

Stearates results in increased activity of protein:
- ESR1 (PMID 16756374)
